Methanolic extract of Zanthoxylum bungeanum modulates secondary metabolism regulator genes in Aspergillus flavus and shuts down aflatoxin production
A methanolic extract of Zanthoxylum bungeanum modulates secondary metabolism regulator genes in Aspergillus flavus and shuts down aflatoxin production. Asmaa Abbas, et al. Sci Rep. 2022;12:5995. PMC8994782, F6

Schematic illustration of the anti-aflatoxigenic mechanism of M20 extract. In our working model, the extract causes downregulation of oxylipin-dependent cellular signaling, cellular development, the secondary metabolism regulator Velvet complex, and the oxidative stress pathway. Changes induced by M20 cause inactivation of the AF biosynthesis genes that mediate these processes, leading to a lack of the enzyme machinery required to produce AFs. PKs protein kinases, TF transcription factor.

Automatic matches of the figure's words to Homo sapiens gene names (unchecked): FICD, AFP, TRIM26, BCR, IGKV3D-20, FZD4, NMUR1, LPAR3, LGR6, MRGPRX3, MRGPRX4, GPR151, OXER1, GPRC6A, MRGPRX1, VN1R17P, GPR166P, GRM1, GRM2, GRM3, GRM4, GRM5, GRM6, GRM7, GRM8, CASR, GABBR1, GABBR2, GPR156, GPR158, GPR179, GPRC5A, GPRC5B, GPRC5C, GPRC5D, FOS, FOSB, JUN, JUNB, JUND, TF
